Biosynthesis of nostophycin in Nostoc sp. 152

Organism: Nostoc sp. 152 (NCBI taxon 213632)
Biosynthetic class: NRPS, Type I (release by hydrolysis); PKS
Locus: JF430079.1
Annotation: completeness complete, quality questionable.

Compounds
- nostophycin: C46H64N8O10, 888.4745 Da; SMILES CC[C@@H](C)[C@H]1NC(=O)[C@H](CC2=CC=CC=C2)NC(=O)[C@@H]2CCCN2C(=O)CNC(=O)[C@@H](CCC(N)=O)NC(=O)[C@@H](O)[C@@H](C[C@H](O)CCCC2=CC=CC=C2)NC(=O)[C@@H]2CCCN2C1=O; bioactivity: cytotoxic; database ids npatlas:NPA016836, chemspider:8899707

Assembly line
Module 0 on npnA (NRPS type1): adenylation selecting 3R-amino-2S,5R-dihydroxy-8-phenyloctanoic acid [Structure-based inference]
Module 1 on npnA (PKS modular): ketosynthase - acyltransferase - dehydratase - enoylreductase - ketoreductase - ACP
Module 2 on npnA (PKS modular): ketosynthase - acyltransferase - ketoreductase - ACP
Module 3 on npnB (PKS modular): ketosynthase - acyltransferase - ACP
Module 4 on npnB (NRPS type1): condensation (LCL) - adenylation selecting glutamine [Sequence-based prediction] - epimerase
Module 5 on npnB (NRPS type1): condensation (DCL) - adenylation selecting glycine [Sequence-based prediction]
Module 6 on npnC (NRPS type1): condensation (LCL) - adenylation selecting proline [Sequence-based prediction]
Module 7 on npnC (NRPS type1): condensation (LCL) - adenylation selecting phenylalanine [ATP-PPi exchange assay [doi:10.1128/AEM.05993-11]]
Module 8 on npnC (NRPS type1): condensation (LCL) - adenylation selecting isoleucine [Activity assay] - epimerase
Module 9 on npnC (NRPS type1): condensation (DCL) - adenylation selecting proline [Sequence-based prediction]

Genes, in cluster order
- AEU10996.1: ResB-like protein
- AEU10997.1: ABC transporter
- AEU10998.1: hypothetical protein
- AEU10999.1: GTP cyclohydrolase
- AEU11000.1: hypothetical protein
- AEU11001.1: hypothetical protein
- AEU11002.1: putative RNA ligase
- npnA (AEU11005.1): NpnA. predicted role: biosynthetic; domain order CAL_domain - PKS_KR - PCP - PKS_KS(Hybrid-KS) - PKS_AT - PKS_DH2 - PKS_ER - PKS_KR - PKS_PP - PKS_KS(Hybrid-KS) - PKS_AT - PKS_KR - PKS_PP
- npnB (AEU11006.1): NpnB. predicted role: biosynthetic; domain order PKS_KS(Hybrid-KS) - PKS_AT - PP-binding - Aminotran_3 - Condensation_LCL - AMP-binding - PCP - Epimerization - TIGR01720 - Condensation_DCL - AMP-binding - PCP
- npnC (AEU11003.1): NpnC. predicted role: biosynthetic; domain order Condensation_LCL - AMP-binding - PCP - Condensation_LCL - AMP-binding - PCP - Condensation_LCL - AMP-binding - PCP - Epimerization - TIGR01720 - Condensation_DCL - AMP-binding - PCP - Thioesterase
- AEU11004.1: hypothetical protein. predicted role: regulatory

References: PMID 21948844, doi:10.1128/AEM.05993-11